Pseudomonas aeruginosa UCBPP-PA14 (BioModels MODEL2106110001): One carbon pool by folate
Organism: Pseudomonas aeruginosa UCBPP-PA14
3 reactions and 2 genes.

reaction | equation | compartment | EC | gene rule | PMID
5,10-methylenetetrahydrofolate reductase (NADH) | NAD + 5-Methyltetrahydrofolate ⇌ NADH + H+ + 5-10-Methylenetetrahydrofolate | cytosol | 1.5.1.20 | metF | -
Methylenetetrahydrofolate dehydrogenase (NADP) | NADP + 5-10-Methylenetetrahydrofolate ⇌ NADPH + 5-10-Methenyltetrahydrofolate | cytosol | 1.5.1.5 | folD | -
Methenyltetrahydrofolate cyclohydrolase | H2O + 5-10-Methenyltetrahydrofolate ⇌ H+ + 10-Formyltetrahydrofolate | cytosol | 3.5.4.9, 6.3.4.3 | folD | -